# docking protein 4/5/6
KEGG ortholog K24037
Symbol: DOK4_5_6, IRS5_6

## Functional classification
* KEGG Orthology (KO) > Brite Hierarchies > Protein families: signaling and cellular processes > Domain-containing proteins not elsewhere classified
* Domain-containing proteins not elsewhere classified > Phosphotyrosine binding (PTB) domain-containing proteins > IRS related family proteins

## Genes in model organisms
* Homo sapiens (human): DOK6, DOK4, DOK5
* Mus musculus (house mouse): Dok4, Dok6, Dok5
* Rattus norvegicus (rat): Dok4, Dok6, Dok5
* Danio rerio (zebrafish): dok4, dok6

## References
* Favre C et al. DOK4 and DOK5: new Dok-related genes expressed in human T cells. Genes Immun 4:40-5 (2003) PMID:12595900
* Crowder RJ et al. Dok-6, a Novel p62 Dok family member, promotes Ret-mediated neurite outgrowth. J Biol Chem 279:42072-81 (2004) PMID:15286081
